One subsystem of Curated model of A. baumannii ATCC 19606 (BioModels MODEL2406250008), a genome-scale metabolic model of Acinetobacter baumannii ATCC 19606 = CIP 70.34 = JCM 6841: 1 reaction.

1. Isocitrate:sodium symporter
   External Isocitrate [extracellular] + External Sodium cation [extracellular] -> Isocitrate [cytoplasm] + Sodium cation [cytoplasm]

Subsystem: ICIT transport